# The Mitochondrial Inner/Outer Membrane Fusion (MMF) Family (TC 9.B.25)

Transporter Classification Database family. Class 9: Incompletely Characterized Transport Systems; subclass 9.B: Putative transport proteins.

The dynamic nature of mitochondria is critical for function. Chen and Chan (2010) have discussed the molecular basis of mitochondrial fusion, its protective role in neurodegeneration, and its importance in cellular function. The mammalian mitofusins Mfn1 and Mfn2, GTPases localized to the outer membrane, mediate outer-membrane fusion. OPA1, a GTPase associated with the inner membrane, mediates subsequent inner-membrane fusion. Mutations in Mfn2 or OPA1 cause neurodegenerative diseases. Mitochondrial fusion enables content mixing within a mitochondrial population, thereby preventing permanent loss of essential components. Cells with reduced mitochondrial fusion show a subpopulation of mitochondria that lack mtDNA nucleoids. Such mtDNA defects lead to respiration-deficient mitochondria, and their accumulation in neurons leads to impaired outgrowth of cellular processes and consequent neurodegeneration.

In yeast, three proteins are essential for mitochondrial fusion. Fzo1 and Mgm1 are conserved guanosine triphosphatases that reside in the outer and inner membranes, respectively. At each membrane, these conserved proteins are required for the distinct steps of membrane tethering and lipid mixing. The third essential component is Ugo1, an outer membrane protein with a region homologous to but distantly related to a region in the Mitochondrial Carrier (MC) family. Hoppins et al., 2009 showed that Ugo1 is a modified member of this family, containing three transmembrane domains and existing as a dimer, a structure that is critical for the fusion function of Ugo1. Their analyses of Ugo1 indicate that it is required for both outer and inner membrane fusion after membrane tethering, indicating that it operates at the lipid-mixing step of fusion. This role is distinct from the fusion dynamin-related proteins and thus demonstrates that at each membrane, a single fusion protein is not sufficient to drive the lipid-mixing step. Instead, this step requires a more complex assembly of proteins. The formation of a fusion pore has not yet been demonstrated (Hoppins and Nunnari, 2009). The Ugo1 protein is a member of the MC superfamily.

The fundamental function of the large GTPase dynamin-related protein (DRP) family is to regulate membrane dynamics in a variety of different cellular processes (Praefcke and McMahon, 2004). The canonical member of the DRP family, dynamin, and the mitochondrial division dynamin, Dnm1, have been the most extensively characterized, and each likely promotes membrane scission by the use of forces generated by GTPase cycle dependent self-assembly (Niemann et al., 2001; Hinshaw, 2000). Other members of the dynamin family are involved in different types of membrane remodeling events (Danino and Hinshaw, 2001). Two of these are Fzo1 and Mgm1, highly conserved mitochondrial DRPs in yeast that are essential for outer and inner mitochondrial fusion respectively. As proteins that mediate mitochondrial membrane fusion events, Fzo1 and Mgm1 represent a novel membrane remodeling function for DRPs (Hoppins et al., 2009).

Mitochondrial outer- and inner-membrane fusion events are coupled in vivo but separable and mechanistically distinct in vitro, indicating that separate fusion machines exist in each membrane. Outer-membrane fusion requires trans interactions of the dynamin-related GTPase Fzo1, GTP hydrolysis, and an intact inner-membrane proton gradient. Inner-membrane fusion also requires GTP hydrolysis but distinctly requires an inner-membrane electrical potential. The conserved intermembrane-space dynamin-related GTPase Mgm1 is required to tether and fuse mitochondrial inner membranes. Mgm1 also plays a role in inner-membrane dynamics, specifically in the maintenance of crista structures (Meeusen et al., 2006). Trans Mgm1 interactions on opposing inner membranes function similarly to tether and fuse inner membranes as well as maintain crista structures.

Mfn1 and Mfn2, in mammalian cells are required for mitochondrial fusion, Mfn1 and Mfn2 possess functional distinctions. For instance, the formation of tethered structures in vitro occurs more readily when mitochondria are isolated from cells overexpressing Mfn1 than Mfn2 (Ishihara et al. 2004). In addition, Mfn2 specifically has been shown to associate with Bax and Bak (TC#1.A.21), resulting in altered Mfn2 activity, indicating that the mitofusins possess unique functional characteristics. Lipidic holes may open on opposing bilayers as intermediates, and fusion in cardiac myocytes is coupled with outer mitochondrial membrane destabilization that is opportunistically employed during the mitochondrial permeability transition (Papanicolaou et al. 2012).

Mutations in Mfn2 (but not Mfn1) result in the neurological disorder Charcot-Marie-Tooth syndrome. These mutations can be complemented by the formation of Mfn1–Mfn2CMT2A hetero-oligomers but not homo-oligomers of Mfn2+–Mfn2CMT2A (Detmer and Chan, 2007). This suggests that within the Mfn1–Mfn2 hetero-oligomeric complex, each molecule is functionally distinct. This suggests that control of the expression levels of each protein likely represents the most basic form of regulation to alter mitochondrial dynamics in mammalian tissues. Indeed, the expression levels of Mfn1 and Mfn2 vary according to cell or tissue type as does the mitochondrial morphology (Eura et al. 2003).

Mgm1 in yeast is a highly conserved protein essential for mitochondrial fusion. The mammalian ortholog is OPA1, and mutations in this protein lead to the neurological disorder Dominant Optic Atrophy. Multiple isoforms of Mgm1 and OPA1 exist at steady state in yeast and mammalian cells respectively. While alternative splicing is uniquely involved in the generation of these isoforms in mammalian cells, generation of isoforms by proteolytic processing is common to both proteins.

While outer and inner membrane fusion events are separable in vitro, they are temporally linked in vivo, indicating that a mechanism exists to synchronize the outer and inner membrane fusion machines. Ugo1 is an essential fusion component. Sequence analysis of Ugo1 suggests that it may contain as many as six transmembrane domains (Belenkiy et al. 2000) but experimental evidence shows that the N-terminus faces the cytosol while the C-terminus is localized to the intermembrane space, requiring an odd number of transmembrane domains (Sesaki and Jensen, 2001).